# Trbl family
Class: enzyme

Members:
tribbles pseudokinase 1: TRIB1 (tribbles pseudokinase 1)
tribbles pseudokinase 2: TRIB2 (tribbles pseudokinase 2)
tribbles pseudokinase 3: TRIB3 (tribbles pseudokinase 3)